# NagR regulon

Organism: Streptococcus dysgalactiae subsp. equisimilis GGS_124
Source: RegPrecise 3
Regulator type: Transcription factor
Regulation mode: repressor
Size: 3 genes in 3 operons
Method: comparative genomics reconstruction; positions are relative to the first gene's start codon

Regulated operons:
- nagB. Sites: AAATTGGTATATACCATATA at -64 (score 6.5); TAAAAGGTCTATACCAATAA at -35 (score 5.6). Genes: nagB (SDEG_1443): Glucosamine-6-phosphate deaminase (EC 3.5.99.6).
- nagA. Site: TAAGTGGTATATACCATTTA at -67 (score 6.2). Genes: nagA (SDEG_1751): N-acetylglucosamine-6-phosphate deacetylase (EC 3.5.1.25).
- glmS. Sites: CGATTAGACTATACCAATTT at -146 (score 5.4); TCTAAGGACTATACCAATTA at -68 (score 5.1). Genes: glmS (SDEG_1092): Glucosamine--fructose-6-phosphate aminotransferase [isomerizing] (EC 2.6.1.16).

Biological process: N-acetylglucosamine utilization
Effector: N-acetylglucosamine-6-phosphate
Regulator family: GntR/Others
Regulator locus tag: SDEG_0958
Regulog: NagR - Streptococcaceae
